Transport systems of one family in the Transporter Classification Database (Putative transport proteins).

Outer membrane protease, OmpT (Hritonenko and Stathopoulos 2007).
  Example: OmpT of E. coli [Proteobacteria]
  Protein: ompT (P09169) - Protease 7 - Escherichia coli (strain K12)
  Structures: 1I78

OmpP protease (Hritonenko and Stathopoulos 2007).
  Example: OmpP of E. coli [Proteobacteria]
  Protein: ompP (P34210) - Outer membrane protease OmpP - Escherichia coli (strain K12) - Cell outer membrane / Multi-pass membrane protein

PgtP protease (Kukkonen and Korhonen 2004).
  Example: PgtP of Salmonella enterica [Proteobacteria]
  Protein: pgtE (P06185) - Outer membrane protease E - Salmonella typhimurium (strain LT2 / SGSC1412 / ATCC 700720) - 1 TMS - Cell outer membrane / Multi-pass membrane protein

Plasminogen activator, Pla (Korhonen et al. 2013). The 3-d strucutre is known (PDB 4DCB).
  Example: Pla of Yersinia pestis [Proteobacteria]
  Protein: A9QY47 - Plasminogen activator Pla - Yersinia pestis bv. Antiqua (strain Angola) - 1 TMS
  Structures: 2x4m, 2x55, 2x56, 4dcb

Outer membrane protease of 326 aas
  Example: OM protease of Desulfotalea psychrophila [Proteobacteria]
  Protein: Q6AJP9 - Related to outer membrane protease - Desulfotalea psychrophila (strain LSv54 / DSM 12343) - 1 TMS

Outer membrane protease (OmpT) of 344 aas
  Example: OmpT of Spirochaeta africana [Spirochaetes]
  Protein: H9UFG5 - Outer membrane protease - Spirochaeta africana (strain ATCC 700263 / DSM 8902 / Z-7692) - 1 TMS

Uncharacterized protein of 333 aas.
  Example: UP of Treponema brennaborense [Spirochaetes]
  Protein: F4LND9 - Putative uncharacterized protein - Treponema brennaborense (strain DSM 12168 / CIP 105900 / DD5/3) - 3 TMS

Peptidase of 315 aas.
  Example: Peptidase of Fusobacterium ulcerans [Fusobacteria]
  Protein: Q04NU6 - Uncharacterized protein - Leptospira borgpetersenii serovar Hardjo-bovis (strain JB197) - 3 TMS

Uncharacterized protein of 346 aas
  Example: UP of Leptospira interrogans [Spirochaeta]
  Protein: Q72TA0 - Putative uncharacterized protein - Leptospira interrogans serogroup Icterohaemorrhagiae serovar copenhageni (strain Fiocruz L1-130) - 1 TMS

Uncharacterized protein of 322 aas. May be distantly related to 1.B.72.2.4.
  Example: UP of Acetonema longum [Firmicutes]
  Protein: F7NHB4 - Uncharacterized protein - Acetonema longum DSM 6540 - 1 TMS

The entry described above is The Outer Membrane Beta-barrel Endoprotease, Omptin (Omptin) Family (TC 9.B.50).